Reaction: ent-Kaurene <=> Aconitine
KEGG reaction R06195

[Equation]
ent-Kaurene <=> Aconitine

[Compounds]
- ent-Kaurene (C06090, C20H32)
- Aconitine (C06091, C34H47NO11)

[Pathways]
- Diterpenoid biosynthesis (map00904)
